MNXR174842: ATP phosphohydrolase (disaccharide-importing)

Reaction: turanose (MNXM1105981) [side 1] + H(+) (MNXM1) [side 1] + ADP (MNXM40333) [side 1] + phosphate (MNXM9) [side 1] = turanose (MNXM1105981) [side 2] + ATP (MNXM3) [side 1] + H2O (WATER) [side 1]
Mass and charge balanced. Transport between compartments.
Compounds:
- turanose (MNXM1105981; chebi:32528), C12H22O11, charge 0, SMILES O=C(CO)[C@@H](O[C@H]1O[C@H](CO)[C@@H](O)[C@H](O)[C@H]1O)[C@H](O)[C@H](O)CO
- H(+) (MNXM1; mnx:PROTON), H, charge 1, SMILES [H+]
- ADP (MNXM40333; chebi:456216), C10H12N5O10P2, charge -3, SMILES NC1=NC=NC2=C1N=CN2[C@@H]1O[C@H](COP(=O)([O-])OP(=O)([O-])[O-])[C@@H](O)[C@H]1O
- phosphate (MNXM9; chebi:43474), HO4P, charge -2, SMILES [H]OP(=O)([O-])[O-]
- ATP (MNXM3; chebi:30616), C10H12N5O13P3, charge -4, SMILES NC1=NC=NC2=C1N=CN2[C@@H]1O[C@H](COP(=O)([O-])OP(=O)([O-])OP(=O)([O-])[O-])[C@@H](O)[C@H]1O
- H2O (WATER; mnx:WATER), H2O, charge 0, SMILES [H]O[H]
EC numbers: 3.6.3.18 (Transferred entry: 7.5.2.2)

The same reaction in each source database:
- ModelSEED rxn18523 (ATP phosphohydrolase (disaccharide-importing); 3.6.3.18-RXN.ce.metaexp.CPD-13399_CPD-13399; oligosaccharide-transporting ATPase): H2O [inside] + ATP [inside] + Turanose [outside] = ADP [inside] + Phosphate [inside] + H+ [inside] + Turanose [inside]
- VMH TURANabc: Water [cytosol] + ATP [cytosol] + D-Turanose [extracellular] => h [cytosol] + ADP [cytosol] + hydrogenphosphate [cytosol] + D-Turanose [cytosol]
- VMH TURANabcpp: Water [cytosol] + ATP [cytosol] + D-Turanose [periplasm] => h [cytosol] + ADP [cytosol] + hydrogenphosphate [cytosol] + D-Turanose [cytosol]
